MNXR175386: complex IV (mitochondrial electron transport)

Reaction: 4 H(+) + 4 Cytochromes-C-Reduced + O2 = 4 an oxidized c-type cytochrome + 2 H2O
Mass and charge balanced.
Compounds:
- H(+) (MNXM1; mnx:PROTON), H, charge 1, SMILES [H+]
- Cytochromes-C-Reduced (MNXM537; seedM:cpd26785), C34H32FeN4O4S2*2, charge -2, SMILES [*]SC(C)C1=C(C)C2=CC3=C(C(C)S[*])C(C)=C4C=C5C(C)=C(CCC(=O)[O-])C6=[N+]5[Fe-2]5(N2C1=CC1=C(C)C(CCC(=O)[O-])=C([CH+]6)N15)N43
- O2 (MNXM735438; chebi:15379), O2, charge 0, SMILES O=O
- an oxidized c-type cytochrome (MNXM230; metacycM:Cytochromes-C-Oxidized), C34H32FeN4O4S2*2, charge -1, SMILES [*]SC(C)C1=C(C)C2=CC3=C(C(C)S[*])C(C)=C4C=C5C(C)=C(CCC(=O)[O-])C6=[N+]5[Fe-]5(N7C(=CC1=[N+]25)C(C)=C(CCC(=O)[O-])C7=C6)N43
- H2O (WATER; mnx:WATER), H2O, charge 0, SMILES [H]O[H]
EC numbers: 1.9.3.1 (Transferred entry: 7.1.1.9)

The same reaction in each source database:
- ModelSEED rxn19357 (complex IV (mitochondrial electron transport); CYTOCHROME-C-OXIDASE-RXN.c; NADH cytochrome c oxidase; Warburg's respiratory enzyme; complex IV (electron transport); cytochrome a3; cytochrome aa3; cytochrome oxidase; cytochrome-c oxidase; ferrocytochrome c oxidase; ferrocytochrome-c:oxygen oxidoreductase; indophenol oxidase; indophenolase): O2 + 4 H+ + 4 Cytochromes-C-Reduced = 2 H2O + 4 Cytochromes-C-Oxidized
- ModelSEED rxn19358 (complex IV (mitochondrial electron transport); CYTOCHROME-C-OXIDASE-RXN.m; NADH cytochrome c oxidase; Warburg's respiratory enzyme; complex IV (electron transport); cytochrome a3; cytochrome aa3; cytochrome oxidase; cytochrome-c oxidase; ferrocytochrome c oxidase; ferrocytochrome-c:oxygen oxidoreductase; indophenol oxidase; indophenolase): O2 + 4 H+ + 4 Cytochromes-C-Reduced = 2 H2O + 4 Cytochromes-C-Oxidized
- ModelSEED rxn19359 (complex IV (mitochondrial electron transport); CYTOCHROME-C-OXIDASE-RXN.p; NADH cytochrome c oxidase; Warburg's respiratory enzyme; complex IV (electron transport); cytochrome a3; cytochrome aa3; cytochrome oxidase; cytochrome-c oxidase; ferrocytochrome c oxidase; ferrocytochrome-c:oxygen oxidoreductase; indophenol oxidase; indophenolase): O2 + 4 H+ + 4 Cytochromes-C-Reduced = 2 H2O + 4 Cytochromes-C-Oxidized
- ModelSEED rxn38066 (CYTOCHROME-C-OXIDASE-RXN.e; NADH cytochrome c oxidase; Warburg's respiratory enzyme; complex IV (electron transport); cytochrome a3; cytochrome aa3; cytochrome oxidase; cytochrome-c oxidase; ferrocytochrome c oxidase; ferrocytochrome-c:oxygen oxidoreductase; indophenol oxidase; indophenolase): O2 + 4 H+ + 4 Cytochromes-C-Reduced = 2 H2O + 4 Cytochromes-C-Oxidized
- ModelSEED rxn38067 (CYTOCHROME-C-OXIDASE-RXN.n; NADH cytochrome c oxidase; Warburg's respiratory enzyme; complex IV (electron transport); cytochrome a3; cytochrome aa3; cytochrome oxidase; cytochrome-c oxidase; ferrocytochrome c oxidase; ferrocytochrome-c:oxygen oxidoreductase; indophenol oxidase; indophenolase): O2 + 4 H+ + 4 Cytochromes-C-Reduced = 2 H2O + 4 Cytochromes-C-Oxidized
